Laryngo onycho cutaneous syndrome
KEGG disease H00813
Category: Congenital malformation

Laryngo onycho cutaneous syndrome is an epithelial disorder characterized by cutaneous erosions at elbows, knees and digits and formation of granulation tissue of the larynx and conjunctiva. The multisystem disorder is caused by deficient laminin synthesis in epithelial basement membrane.

Genes
* LAMA3 (laminin subunit alpha 3)

Pathways
* Integrin signaling (hsa04518)
* Focal adhesion (hsa04510)
* ECM-receptor interaction (hsa04512)
* PI3K-Akt signaling pathway (hsa04151)

Networks
* Integrin signaling (nt06548)

Classification
* Human diseases in ICD-11 classification > 14 Diseases of the skin > Genetic or developmental disorders affecting the skin > Genetically-determined epidermolysis bullosa > EC3Z  Epidermolysis bullosa
* Pathway-based classification of diseases > Cellular processes > nt06548  Integrin signaling

Cross-references
* ICD-11: EC3Z
* MeSH: C537032
* OMIM: 245660

References
* Kadyan A et al. Laryngo-onycho-cutaneous syndrome. Ophthalmology 117:1056-1056.e2 (2010) doi:10.1016/j.ophtha.2009.11.019
* Kim CC et al. What syndrome is this? Laryngo-onycho-cutaneous syndrome. Pediatr Dermatol 24:306-8 (2007) doi:10.1111/j.1525-1470.2007.00408.x
* Phillips RJ et al. Laryngo-onycho-cutaneous syndrome: an inherited epithelial defect. Arch Dis Child 70:319-26 (1994) PMID:8185366
